Drug: Metildigoxin (INN)
KEGG drug D09847
Also called: Medigoxin (BAN)

Properties:
- Formula: C42H66O14
- Exact mass: 794.4453
- Mol weight: 794.96

Efficacy:
- Cardiotonic

Targets:
- ATP1A

Pathways of the targets:
- Cardiac muscle contraction (hsa04260)
- Adrenergic signaling in cardiomyocytes (hsa04261)

Metabolism:
- Transporter: ABCB1

Interactions:
- Drug interaction

Class:
- Cardiovascular agent
- DG01703  Cardiotonic
- DG01698  Cardiac glycoside
- DG01697  Digitalis cardiac glycoside
- DG01653  Antiarrhythmics
- Transporter substrate
- DG01665  ABCB1 substrate

Classification:
- Anatomical Therapeutic Chemical (ATC) classification > C CARDIOVASCULAR SYSTEM > C01 CARDIAC THERAPY > C01A CARDIAC GLYCOSIDES > C01AA Digitalis glycosides > C01AA08 Metildigoxin
- Drug groups > Cardiovascular agent > DG01703  Cardiotonic > DG01698  Cardiac glycoside > DG01697  Digitalis cardiac glycoside > DG00191  Metildigoxin
- Drug groups > Cardiovascular agent > DG01653  Antiarrhythmics > DG00191  Metildigoxin
- Drug groups > Transporter substrate > DG01665  ABCB1 substrate > DG00191  Metildigoxin
- Target-based classification of drugs > Enzymes > Hydrolases (EC3) > ATPase > ATP1A
- Drug metabolizing enzymes and transporters [br08309.html] > Drug transporters

Comment:
- Digitalis glycoside
- ATC code: C01AA08
- Chemical structure group: DG00191
- Product (DG00191): D02587<JP>

Cross-references:
- CAS: 30685-43-9
- PubChem: 124490586
- LigandBox: D09847
